Microtubule-associated protein 1 light chain 3 (LC3)-P62 autophagy signaling pathway
The Role of Astragaloside IV against Cerebral Ischemia/Reperfusion Injury: Suppression of Apoptosis via Promotion of P62-LC3-Autophagy. Yi Zhang, et al. Molecules. 2019 May;24(9):1838. PMC6539971, F1

Automatic matches of the figure's words to Homo sapiens gene names (unchecked): ATG5, ATG12, ATG7, ATG3
Automatic matches of the figure's words to Mus musculus gene names (unchecked): Atg5, Atg12, Atg7, Atg3
